# cotB to ywrJ operon

Organism: Bacillus subtilis 168
Source: SubtiWiki

Genes in order:
1. cotB (BSU_36050): spore coat protein (outer)
2. ywrJ (BSU_36040): sporulation protein

Repressed by: gerE
Activated by: gerR, spoIIID
Sigma factor: sigE, sigK
